Spermidine biosynthesis in Lachnoclostridium phytofermentans (strain ATCC 700394 / DSM 18823 / ISDg) (Clostridium phytofermentans)

Class: Amine and polyamine biosynthesis

Sub-pathway: spermidine from putrescine
Step 1 of 1: Polyamine aminopropyltransferase, gene speE (Cphy_3054), UniProt A9KQ99, EC 2.5.1.16
  S-adenosyl 3-(methylsulfanyl)propylamine + putrescine = S-methyl-5'-thioadenosine + spermidine + H(+) [RHEA:12721]
  Location: Cytoplasm
  Function: Catalyzes the irreversible transfer of a propylamine group from the amino donor S-adenosylmethioninamine (decarboxy-AdoMet) to putrescine (1,4-diaminobutane) to yield spermidine.
  Evidence for the pathway: by sequence model
